SPRY4 (sprouty homolog 4 (Drosophila))
Signalling relations curated in SPIKE. Organism: Homo sapiens.

Member of: SPRYs (family)
Interacts with: TESK1 (Y2H) [PMID 17145710]; CBL [PMID 18273061]